lingo1b (ZFIN:ZDB-GENE-040912-136)
GO-CAM causal activity model. Organism: Danio rerio.

Annotated activities:
- lingo1b acts causally upstream of or within neuron development [mutant phenotype: PMID 24262204]
- lingo1b acts causally upstream of or within myelination [mutant phenotype: PMID 24262204]
- lingo1b has protein binding [physical interaction: PMID 19765300]